Protein glycosylation: steps and enzymes across species (part 1 of 6)

Class: Protein modification. Curated in 151 organisms.

Members:
- Dolichyl-diphosphooligosaccharide--protein glycosyltransferase subunit DAD1, 22 proteins
- Dol-P-Man:Man(5)GlcNAc(2)-PP-Dol alpha-1,3-mannosyltransferase (EC 2.4.1.258), 21 proteins: an alpha-D-Man-(1->2)-alpha-D-Man-(1->2)-alpha-D-Man-(1->3)-[alpha-D-Man-(1->6)]-beta-D-Man-(1->4)-beta-D-GlcNAc-(1->4)-alpha-D-GlcNAc-diphospho-di-trans,poly-cis-dolichol + a di-trans,poly-cis-dolichyl beta-D-mannosyl phosphate = an alpha-D-Man-(1->2)-alpha-D-Man-(1->2)-alpha-D-Man-(1->3)-[alpha-D-Man-(1->3)-alpha-D-Man-(1->6)]-beta-D-Man-(1->4)-beta-D-GlcNAc-(1->4)-alpha-D-GlcNAc-diphospho-di-trans,poly-cis-dolichol + a di-trans,poly-cis-dolichyl phosphate + H(+)
- Galactoside alpha-(1,2)-fucosyltransferase 1 (EC 2.4.1.69, 2.4.1.344), 21 proteins: a beta-D-galactosyl-(1->4)-N-acetyl-beta-D-glucosaminyl derivative + GDP-beta-L-fucose = an alpha-L-Fuc-(1->2)-beta-D-Gal-(1->4)-beta-D-GlcNAc derivative + GDP + H(+); a ganglioside GA1 + GDP-beta-L-fucose = a ganglioside Fuc-GA1 + GDP + H(+); a beta-D-Gal-(1->3)-beta-D-GlcNAc-(1->3)-beta-D-Gal-(1->4)-beta-D-Glc-(1<->1')-Cer(d18:1(4E)) + GDP-beta-L-fucose = alpha-L-fucosyl-(1->2)- beta-D-galactosyl-(1->3)-N-acetyl-beta-D-glucosaminyl-(1->3)-beta-D-galactosyl-(1->4)-beta-D-glucosyl-(1<->1')-N-acylsphing-4-enine + GDP + H(+); a neolactoside nLc4Cer(d18:1(4E)) + GDP-beta-L-fucose = a neolactoside IV(2)-alpha-Fuc-nLc4Cer(d18:1(4E)) + GDP + H(+); a ganglioside GM1 + GDP-beta-L-fucose = a ganglioside Fuc-GM1 + GDP + H(+); beta-D-galactosyl-(1->3)-N-acetyl-D-galactosamine + GDP-beta-L-fucose = alpha-L-fucosyl-(1->2)-beta-D-galactosyl-(1->3)-N-acetyl-D-galactosamine + GDP + H(+)
- Dolichyl pyrophosphate Glc1Man9GlcNAc2 alpha-1,3-glucosyltransferase (EC 2.4.1.265), 19 proteins: an alpha-D-Glc-(1->3)-alpha-D-Man-(1->2)-alpha-D-Man-(1->2)-alpha-D-Man-(1->3)-[alpha-D-Man-(1->2)-alpha-D-Man-(1->3)-[alpha-D-Man-(1->2)-alpha-D-Man-(1->6)]-alpha-D-Man-(1->6)]-beta-D-Man-(1->4)-beta-D-GlcNAc-(1->4)-alpha-D-GlcNAc-diphospho-di-trans,poly-cis-dolichol + a di-trans,poly-cis-dolichyl beta-D-glucosyl phosphate = an alpha-D-Glc-(1->3)-alpha-D-Glc-(1->3)-alpha-D-Man-(1->2)-alpha-D-Man-(1->2)-alpha-D-Man-(1->3)-[alpha-D-Man-(1->2)-alpha-D-Man-(1->3)-[alpha-D-Man-(1->2)-alpha-D-Man-(1->6)]-alpha-D-Man-(1->6)]-beta-D-Man-(1->4)-beta-D-GlcNAc-(1->4)-alpha-D-GlcNAc-diphospho-di-trans,poly-cis-dolichol + a di-trans,poly-cis-dolichyl phosphate + H(+)
- GDP-Man:Man(3)GlcNAc(2)-PP-Dol alpha-1,2-mannosyltransferase (EC 2.4.1.131), 18 proteins: an alpha-D-Man-(1->3)-[alpha-D-Man-(1->6)]-beta-D-Man-(1->4)-beta-D-GlcNAc-(1->4)-alpha-D-GlcNAc-diphospho-di-trans,poly-cis-dolichol + 2 GDP-alpha-D-mannose = an alpha-D-Man-(1->2)-alpha-D-Man-(1->2)-alpha-D-Man-(1->3)-[alpha-D-Man-(1->6)]-beta-D-Man-(1->4)-beta-D-GlcNAc-(1->4)-alpha-D-GlcNAc-diphospho-di-trans,poly-cis-dolichol + 2 GDP + 2 H(+)
- Dol-P-Glc:Glc(2)Man(9)GlcNAc(2)-PP-Dol alpha-1,2-glucosyltransferase (EC 2.4.1.256), 18 proteins: an alpha-D-Glc-(1->3)-alpha-D-Glc-(1->3)-alpha-D-Man-(1->2)-alpha-D-Man-(1->2)-alpha-D-Man-(1->3)-[alpha-D-Man-(1->2)-alpha-D-Man-(1->3)-[alpha-D-Man-(1->2)-alpha-D-Man-(1->6)]-alpha-D-Man-(1->6)]-beta-D-Man-(1->4)-beta-D-GlcNAc-(1->4)-alpha-D-GlcNAc-diphospho-di-trans,poly-cis-dolichol + a di-trans,poly-cis-dolichyl beta-D-glucosyl phosphate = a alpha-D-Glc-(1->2)-alpha-D-Glc-(1->3)-alpha-D-Glc-(1->3)-alpha-D-Man-(1->2)-alpha-D-Man-(1->2)-alpha-D-Man-(1->3)-[alpha-D-Man-(1->2)-alpha-D-Man-(1->3)-[alpha-D-Man-(1->2)-alpha-D-Man-(1->6)]-alpha-D-Man-(1->6)]-beta-D-Man-(1->4)-beta-D-GlcNAc-(1->4)-alpha-D-GlcNAc-diphospho-di-trans,poly-cis-dolichol + a di-trans,poly-cis-dolichyl phosphate + H(+)
- Dolichyl-diphosphooligosaccharide--protein glycosyltransferase 48 kDa subunit, 16 proteins
- Chitobiosyldiphosphodolichol beta-mannosyltransferase (EC 2.4.1.142), 13 proteins: an N,N'-diacetylchitobiosyl-diphospho-di-trans,poly-cis-dolichol + GDP-alpha-D-mannose = a beta-D-Man-(1->4)-beta-D-GlcNAc-(1->4)-alpha-D-GlcNAc-diphospho-di-trans,poly-cis-dolichol + GDP + H(+)
- Man(5)GlcNAc(2)-PP-dolichol translocation protein RFT1, 13 proteins
- Protein O-linked-mannose beta-1,4-N-acetylglucosaminyltransferase 2 (EC 2.4.1.312), 12 proteins: 3-O-(alpha-D-mannosyl)-L-threonyl-[protein] + UDP-N-acetyl-alpha-D-glucosamine = 3-O-(N-acetyl-beta-D-glucosaminyl-(1->4)-alpha-D-mannosyl)-L-threonyl-[protein] + UDP + H(+)
- Dolichyl-diphosphooligosaccharide--protein glycosyltransferase subunit 1, 12 proteins
- Dolichyl-diphosphooligosaccharide--protein glycosyltransferase subunit 2, 12 proteins
- Alpha-(1,6)-fucosyltransferase (EC 2.4.1.68), 12 proteins: N(4)-{beta-D-GlcNAc-(1->2)-alpha-D-Man-(1->3)-[beta-D-GlcNAc-(1->2)-alpha-D-Man-(1->6)]-beta-D-Man-(1->4)-beta-D-GlcNAc-(1->4)-beta-D-GlcNAc}-L-asparaginyl-[protein] + GDP-beta-L-fucose = an N(4)-{beta-D-GlcNAc-(1->2)-alpha-D-Man-(1->3)-[beta-D-GlcNAc-(1->2)-alpha-D-Man-(1->6)]-beta-D-Man-(1->4)-beta-D-GlcNAc-(1->4)-[alpha-L-Fuc-(1->6)]-beta-D-GlcNAc}-L-asparaginyl-[protein] + GDP + H(+); an N(4)-{beta-D-GlcNAc-(1->2)-alpha-D-Man-(1->3)-[alpha-D-Man-(1->6)]-beta-D-Man-(1->4)-beta-D-GlcNAc-(1->4)-beta-D-GlcNAc}-L-asparaginyl-[protein] + GDP-beta-L-fucose = an N(4)-{beta-D-GlcNAc-(1->2)-alpha-D-Man-(1->3)-[alpha-D-Man-(1->6)]-beta-D-Man-(1->4)-beta-D-GlcNAc-(1->4)-[alpha-L-Fuc-(1->6)]-beta-D-GlcNAc}-L-asparaginyl-[protein] + GDP + H(+)
- Alpha-1,3/1,6-mannosyltransferase ALG2 (EC 2.4.1.132, 2.4.1.257), 11 proteins: a beta-D-Man-(1->4)-beta-D-GlcNAc-(1->4)-alpha-D-GlcNAc-diphospho-di-trans,poly-cis-dolichol + GDP-alpha-D-mannose = an alpha-D-Man-(1->3)-beta-D-Man-(1->4)-beta-D-GlcNAc-(1->4)-alpha-D-GlcNAc-diphospho-di-trans,poly-cis-dolichol + GDP + H(+); an alpha-D-Man-(1->3)-beta-D-Man-(1->4)-beta-D-GlcNAc-(1->4)-alpha-D-GlcNAc-diphospho-di-trans,poly-cis-dolichol + GDP-alpha-D-mannose = an alpha-D-Man-(1->3)-[alpha-D-Man-(1->6)]-beta-D-Man-(1->4)-beta-D-GlcNAc-(1->4)-alpha-D-GlcNAc-diphospho-di-trans,poly-cis-dolichol + GDP + H(+)
- Dolichyl-diphosphooligosaccharide--protein glycosyltransferase subunit TMEM258, 10 proteins
- N-acetyllactosaminide alpha-1,3-galactosyltransferase (EC 2.4.1.87), 10 proteins: a beta-D-galactosyl-(1->4)-N-acetyl-beta-D-glucosaminyl derivative + UDP-alpha-D-galactose = an alpha-D-galactosyl-(1->3)-beta-D-galactosyl-(1->4)-N-acetyl-beta-D-glucosaminyl derivative + UDP + H(+)
- Galactoside alpha-(1,2)-fucosyltransferase 2 (EC 2.4.1.69, 2.4.1.344), 10 proteins: a beta-D-galactosyl-(1->3)-N-acetyl-beta-D-glucosaminyl derivative + GDP-beta-L-fucose = an alpha-L-Fuc-(1->2)-beta-D-Gal-(1->3)-beta-D-GlcNAc derivative + GDP + H(+); a beta-D-galactosyl-(1->4)-N-acetyl-beta-D-glucosaminyl derivative + GDP-beta-L-fucose = an alpha-L-Fuc-(1->2)-beta-D-Gal-(1->4)-beta-D-GlcNAc derivative + GDP + H(+); a neolactoside nLc4Cer + GDP-beta-L-fucose = a neolactoside IV(2)-alpha-Fuc-nLc4Cer + GDP + H(+); a neolactoside nLc4Cer(d18:1(4E)) + GDP-beta-L-fucose = a neolactoside IV(2)-alpha-Fuc-nLc4Cer(d18:1(4E)) + GDP + H(+); a ganglioside GM1 + GDP-beta-L-fucose = a ganglioside Fuc-GM1 + GDP + H(+); a ganglioside GA1 + GDP-beta-L-fucose = a ganglioside Fuc-GA1 + GDP + H(+); Lc4Cer + GDP-beta-L-fucose = alpha-L-fucosyl-(1->2)-beta-D-galactosyl-(1->3)-N-acetyl-beta-D-glucosaminyl-(1->3)-beta-D-galactosyl-(1->4)-beta-D-glucosyl-(1<->1')-ceramide + GDP + H(+); a beta-D-Gal-(1->3)-beta-D-GlcNAc-(1->3)-beta-D-Gal-(1->4)-beta-D-Glc-(1<->1')-Cer(d18:1(4E)) + GDP-beta-L-fucose = alpha-L-fucosyl-(1->2)- beta-D-galactosyl-(1->3)-N-acetyl-beta-D-glucosaminyl-(1->3)-beta-D-galactosyl-(1->4)-beta-D-glucosyl-(1<->1')-N-acylsphing-4-enine + GDP + H(+); a ganglioside GD1b + GDP-beta-L-fucose = a ganglioside Fuc-GD1b + GDP + H(+); a ganglioside GM1 (d18:1(4E)) + GDP-beta-L-fucose = a ganglioside Fuc-GM1 (d18:1(4E)) + GDP + H(+); a globoside GalGb4Cer (d18:1(4E)) + GDP-beta-L-fucose = a globoside Globo-H (d18:1(4E)) + GDP + H(+); a lactoside III(4)-a-Fuc-Lc4Cer + GDP-beta-L-fucose = a lactoside IV(2),III(4)-a-[Fuc]2-Lc4Cer + GDP + H(+); beta-D-galactosyl-(1->3)-N-acetyl-D-galactosamine + GDP-beta-L-fucose = alpha-L-fucosyl-(1->2)-beta-D-galactosyl-(1->3)-N-acetyl-D-galactosamine + GDP + H(+)
- UDP-N-acetylglucosamine--dolichyl-phosphate N-acetylglucosaminephosphotransferase (EC 2.7.8.15), 9 proteins: a di-trans,poly-cis-dolichyl phosphate + UDP-N-acetyl-alpha-D-glucosamine = an N-acetyl-alpha-D-glucosaminyl-diphospho-di-trans,poly-cis-dolichol + UMP
- Beta-1,3-galactosyl-O-glycosyl-glycoprotein beta-1,6-N-acetylglucosaminyltransferase 3 (EC 2.4.1.102, 2.4.1.148, 2.4.1.150), 9 proteins: a 3-O-[beta-D-galactosyl-(1->3)-N-acetyl-alpha-D-galactosaminyl]-L-seryl-[protein] + UDP-N-acetyl-alpha-D-glucosamine = 3-O-{beta-D-galactosyl-(1->3)-[N-acetyl-beta-D-glucosaminyl-(1->6)]-N-acetyl-alpha-D-galactosaminyl}-L-seryl-[protein] + UDP + H(+); a 3-O-[beta-D-galactosyl-(1->3)-N-acetyl-alpha-D-galactosaminyl]-L-threonyl-[protein] + UDP-N-acetyl-alpha-D-glucosamine = a 3-O-{beta-D-galactosyl-(1->3)-[N-acetyl-beta-D-glucosaminyl-(1->6)]-N-acetyl-alpha-D-galactosaminyl}-L-threonyl-[protein] + UDP + H(+); a beta-D-Gal-(1->4)-beta-D-GlcNAc-(1->3)-beta-D-Gal-(1->4)-beta-D-GlcNAc derivative + UDP-N-acetyl-alpha-D-glucosamine = a beta-D-Gal-(1->4)-beta-D-GlcNAc-(1->3)-[beta-D-GlcNAc-(1->6)]-beta-D-Gal-(1->4)-N-acetyl-beta-D-GlcNAc derivative + UDP + H(+); 3-O-[N-acetyl-beta-D-glucosaminyl-(1->3)-N-acetyl-alpha-D-galactosaminyl]-L-seryl-[protein] + UDP-N-acetyl-alpha-D-glucosamine = 3-O-[N-acetyl-beta-D-glucosaminyl-(1->3)-[N-acetyl-beta-D-glucosaminyl-(1->6)]-N-acetyl-alpha-D-galactosaminyl]-L-seryl-[protein] + UDP + H(+); a 3-O-[N-acetyl-beta-D-glucosaminyl-(1->3)-N-acetyl-alpha-D-galactosaminyl]-L-threonyl-[protein] + UDP-N-acetyl-alpha-D-glucosamine = 3-O-[N-acetyl-beta-D-glucosaminyl-(1->3)-[N-acetyl-beta-D-glucosaminyl-(1->6)]-N-acetyl-alpha-D-galactosaminyl]-L-threonyl-[protein] + UDP + H(+)
- GDP-fucose protein O-fucosyltransferase 2 (EC 2.4.1.221), 9 proteins: L-seryl-[protein] + GDP-beta-L-fucose = 3-O-(alpha-L-fucosyl)-L-seryl-[protein] + GDP + H(+); L-threonyl-[protein] + GDP-beta-L-fucose = 3-O-(alpha-L-fucosyl)-L-threonyl-[protein] + GDP + H(+)
- Alpha-1,3-mannosyl-glycoprotein 4-beta-N-acetylglucosaminyltransferase A (EC 2.4.1.145), 9 proteins: N(4)-{beta-D-GlcNAc-(1->2)-alpha-D-Man-(1->3)-[beta-D-GlcNAc-(1->2)-alpha-D-Man-(1->6)]-beta-D-Man-(1->4)-beta-D-GlcNAc-(1->4)-beta-D-GlcNAc}-L-asparaginyl-[protein] + UDP-N-acetyl-alpha-D-glucosamine = N(4)-{beta-D-GlcNAc-(1->2)-[beta-D-GlcNAc-(1->4)]-alpha-D-Man-(1->3)-[beta-D-GlcNAc-(1->2)-alpha-D-Man-(1->6)]-beta-D-Man-(1->4)-beta-D-GlcNAc-(1->4)-beta-D-GlcNAc}-L-asparaginyl-[protein] + UDP + H(+); an N(4)-{beta-D-GlcNAc-(1->2)-alpha-D-Man-(1->3)-[alpha-D-Man-(1->6)]-beta-D-Man-(1->4)-beta-D-GlcNAc-(1->4)-beta-D-GlcNAc}-L-asparaginyl-[protein] + UDP-N-acetyl-alpha-D-glucosamine = an N(4)-{beta-D-GlcNAc-(1->2)-[beta-D-GlcNAc-(1->4)]-alpha-D-Man-(1->3)-[alpha-D-Man-(1->6)]-beta-D-Man-(1->4)-beta-D-GlcNAc-(1->4)-beta-D-GlcNAc}-L-asparaginyl-[protein] + UDP + H(+); an N(4)-{beta-D-GlcNAc-(1->2)-alpha-D-Man-(1->3)-[beta-D-GlcNAc-(1->2)-[beta-D-GlcNAc-(1->6)]-alpha-D-Man-(1->6)]-beta-D-Man-(1->4)-beta-D-GlcNAc-(1->4)-beta-D-GlcNAc}-L-asparaginyl-[protein] + UDP-N-acetyl-alpha-D-glucosamine = an N(4)-{beta-D-GlcNAc-(1->2)-[beta-D-GlcNAc-(1->4)]-alpha-D-Man-(1->3)-[beta-D-GlcNAc-(1->2)-[beta-D-GlcNAc-(1->6)]-alpha-D-Man-(1->6)]-beta-D-Man-(1->4)-beta-D-GlcNAc-(1->4)-beta-D-GlcNAc}-L-asparaginyl-[protein] + UDP + H(+); an N(4)-{beta-D-GlcNAc-(1->2)-alpha-D-Man-(1->3)-[beta-D-GlcNAc-(1->2)-alpha-D-Man-(1->6)]-beta-D-Man-(1->4)-beta-D-GlcNAc-(1->4)-[alpha-L-Fuc-(1->6)]-beta-D-GlcNAc}-L-asparaginyl-[protein] + UDP-N-acetyl-alpha-D-glucosamine = N(4)-{beta-D-GlcNAc-(1->2)-[beta-D-GlcNAc-(1->4)]-alpha-D-Man-(1->3)-[beta-D-GlcNAc-(1->2)-alpha-D-Man-(1->6)]-beta-D-Man-(1->4)-beta-D-GlcNAc-(1->4)-[alpha-L-Fuc-(1->6)]-beta-D-GlcNAc}-asparaginyl-[protein] + UDP + H(+); an N(4)-{beta-D-GlcNAc-(1->2)-alpha-D-Man-(1->3)-[beta-D-Gal-(1->4)-beta-D-GlcNAc-(1->2)-alpha-D-Man-(1->6)]-beta-D-Man-(1->4)-beta-D-GlcNAc-(1->4)-beta-D-GlcNAc}-L-asparaginyl-[protein] + UDP-N-acetyl-alpha-D-glucosamine = an N(4)-{beta-D-GlcNAc-(1->2)-[beta-D-GlcNAc-(1->4)]-alpha-D-Man-(1->3)-[beta-D-Gal-(1->4)-beta-D-GlcNAc-(1->2)-alpha-D-Man-(1->6)]-beta-D-Man-(1->4)-beta-D-GlcNAc-(1->4)-beta-D-GlcNAc}-L-asparaginyl-[protein] + UDP + H(+); N(4)-{beta-D-GlcNAc-(1->2)-alpha-D-Man-(1->3)-[alpha-D-Man-(1->3)-{alpha-D-Man-(1->6)}-alpha-D-Man-(1->6)]-beta-D-Man-(1->4)-beta-D-GlcNAc-(1->4)-beta-D-GlcNAc}-asparaginyl-[protein] + UDP-N-acetyl-alpha-D-glucosamine = N(4)-{beta-D-GlcNAc-(1->2)-[beta-D-GlcNAc-(1->4)]-alpha-D-Man-(1->3)-[alpha-D-Man-(1->3)-{alpha-D-Man-(1->6)}-alpha-D-Man-(1->6)]-beta-D-Man-(1->4)-beta-D-GlcNAc-(1->4)-beta-D-GlcNAc}-asparaginyl-[protein] + UDP + H(+); N(4)-{beta-D-GlcNAc-(1->2)-alpha-D-Man-(1->3)-beta-D-Man-(1->4)-beta-D-GlcNAc-(1->4)-beta-D-GlcNAc}-asparaginyl-[protein] + UDP-N-acetyl-alpha-D-glucosamine = N(4)-{beta-D-GlcNAc-(1->2)-[beta-D-GlcNAc-(1->4)]-alpha-D-Man-(1->3)-beta-D-Man-(1->4)-beta-D-GlcNAc-(1->4)-beta-D-GlcNAc}-asparaginyl-[protein] + UDP + H(+)
- Glycoprotein-N-acetylgalactosamine 3-beta-galactosyltransferase 1 (EC 2.4.1.122), 9 proteins: an N-acetyl-alpha-D-galactosaminyl derivative + UDP-alpha-D-galactose = a beta-D-galactosyl-(1->3)-N-acetyl-alpha-D-galactosaminyl derivative + UDP + H(+); a 3-O-[N-acetyl-alpha-D-galactosaminyl]-L-threonyl-[protein] + UDP-alpha-D-galactose = a 3-O-[beta-D-galactosyl-(1->3)-N-acetyl-alpha-D-galactosaminyl]-L-threonyl-[protein] + UDP + H(+); a 3-O-[N-acetyl-alpha-D-galactosaminyl]-L-seryl-[protein] + UDP-alpha-D-galactose = a 3-O-[beta-D-galactosyl-(1->3)-N-acetyl-alpha-D-galactosaminyl]-L-seryl-[protein] + UDP + H(+)
- Dolichol-phosphate mannosyltransferase subunit 1 (EC 2.4.1.83), 8 proteins: a di-trans,poly-cis-dolichyl phosphate + GDP-alpha-D-mannose = a di-trans,poly-cis-dolichyl beta-D-mannosyl phosphate + GDP
- Polyprenal reductase (EC 1.3.1.94, 1.3.1.22), 8 proteins: a di-trans,poly-cis-dolichal + NADP(+) = a di-trans,poly-cis-polyprenal + NADPH + H(+); a 3-oxo-5alpha-steroid + NADP(+) = a 3-oxo-Delta(4)-steroid + NADPH + H(+); androst-4-ene-3,17-dione + NADPH + H(+) = 5alpha-androstan-3,17-dione + NADP(+); 17beta-hydroxy-5alpha-androstan-3-one + NADP(+) = testosterone + NADPH + H(+)
- Dolichyldiphosphatase 1 (EC 3.6.1.43), 7 proteins: a di-trans,poly-cis-dolichyl diphosphate + H2O = a di-trans,poly-cis-dolichyl phosphate + phosphate + H(+)
- 4-galactosyl-N-acetylglucosaminide 3-alpha-L-fucosyltransferase 9 (EC 2.4.1.152), 7 proteins: a beta-D-galactosyl-(1->4)-N-acetyl-beta-D-glucosaminyl derivative + GDP-beta-L-fucose = a beta-D-galactosyl-(1->4)-[alpha-L-fucosyl-(1->3)]-N-acetyl-beta-D-glucosaminyl derivative + GDP + H(+); an alpha-Neu5Ac-(2->3)-beta-D-Gal-(1->4)-beta-D-GlcNAc-(1->3)-beta-D-Gal-(1->4)-beta-D-GlcNAc derivative + GDP-beta-L-fucose = an alpha-Neu5Ac-(2->3)-beta-D-Gal-(1->4)-beta-D-GlcNAc-(1->3)-beta-D-Gal-(1->4)-[alpha-L-Fuc-(1->3)]-beta-D-GlcNAc derivative + GDP + H(+); alpha-N-glycoloylneuraminosyl-(2->3)-beta-D-galactosyl-(1->4)-N-acetyl-beta-D-glucosaminyl-(1->3)-beta-D-galactosyl-(1->4)-N-acetyl-beta-D-glucosaminyl-(1->3)-beta-D-galactosyl-(1->4)-beta-D-glucosyl-(1<->1')-ceramide + GDP-beta-L-fucose = alpha-N-glycoloylneuraminosyl-(2->3)-beta-D-galactosyl-(1->4)-N-acetyl-beta-D-glucosaminyl-(1->3)-beta-D-galactosyl-(1->4)-[alpha-L-fucosyl-(1->3)]-N-acetyl-beta-D-glucosaminyl-(1->3)-beta-D-galactosyl-(1->4)-beta-D-glucosyl-(1<->1')-ceramide + GDP + H(+); alpha-D-galactosyl-(1->3)-beta-D-galactosyl-(1->4)-N-acetyl-beta-D-glucosaminyl-(1->3)-beta-D-galactosyl-(1->4)-beta-D-glucosyl-(1<->1')-ceramide + GDP-beta-L-fucose = a neolactoside IV(3)-alpha-Gal,III(3)-alpha-Fuc-nLc4Cer + GDP + H(+); a neolactoside nLc4Cer + GDP-beta-L-fucose = a neolactoside III(3)-alpha-Fuc-nLc4Cer + GDP + H(+); an N-acetyl-alpha-neuraminyl-(2->3)-beta-D-galactosyl-(1->4)-N-acetyl-beta-D-glucosaminyl derivative + GDP-beta-L-fucose = an alpha-Neu5Ac-(2->3)-beta-D-Gal-(1->4)-[alpha-L-Fuc-(1->3)]-beta-D-GlcNAc derivative + GDP + H(+); beta-D-Gal-(1->4)-beta-D-GlcNAc-(1->3)-beta-D-Gal-(1->4)-D-Glc + GDP-beta-L-fucose = beta-D-Gal-(1->4)-[alpha-L-Fuc-(1->3)]-beta-D-GlcNAc-(1->3)-beta-D-Gal-(1->4)-D-Glc + GDP + H(+); an alpha-L-Fuc-(1->2)-beta-D-Gal-(1->4)-beta-D-GlcNAc derivative + GDP-beta-L-fucose = an alpha-L-Fuc-(1->2)-beta-D-Gal-(1->4)-[alpha-L-Fuc-(1->3)]-beta-D-GlcNAc derivative + GDP + H(+)
- Dolichyl-diphosphooligosaccharide--protein glycosyltransferase subunit MAGT1, 7 proteins
- GDP-fucose protein O-fucosyltransferase 1 (EC 2.4.1.221), 7 proteins: L-seryl-[protein] + GDP-beta-L-fucose = 3-O-(alpha-L-fucosyl)-L-seryl-[protein] + GDP + H(+); L-threonyl-[protein] + GDP-beta-L-fucose = 3-O-(alpha-L-fucosyl)-L-threonyl-[protein] + GDP + H(+)
- Dolichyl-diphosphooligosaccharide--protein glycosyltransferase subunit STT3A (EC 2.4.99.18), 7 proteins: a di-trans,poly-cis-dolichyl diphosphooligosaccharide + L-asparaginyl-[protein] = N(4)-(oligosaccharide-(1->4)-N-acetyl-beta-D-glucosaminyl-(1->4)-N-acetyl-beta-D-glucosaminyl)-L-asparaginyl-[protein] + a di-trans,poly-cis-dolichyl diphosphate + H(+)
- Probable mannosyl-oligosaccharide alpha-1,2-mannosidase 1B (EC 3.2.1.113), 7 proteins: N(4)-(alpha-D-Man-(1->2)-alpha-D-Man-(1->2)-alpha-D-Man-(1->3)-[alpha-D-Man-(1->2)-alpha-D-Man-(1->3)-[alpha-D-Man-(1->2)-alpha-D-Man-(1->6)]-alpha-D-Man-(1->6)]-beta-D-Man-(1->4)-beta-D-GlcNAc-(1->4)-beta-D-GlcNAc)-L-asparaginyl-[protein] (N-glucan mannose isomer 9A1,2,3B1,2,3) + 4 H2O = N(4)-(alpha-D-Man-(1->3)-[alpha-D-Man-(1->3)-[alpha-D-Man-(1->6)]-alpha-D-Man-(1->6)]-beta-D-Man-(1->4)-beta-D-GlcNAc-(1->4)-beta-D-GlcNAc)-L-asparaginyl-[protein] (N-glucan mannose isomer 5A1,2) + 4 beta-D-mannose; N(4)-(alpha-D-Man-(1->2)-alpha-D-Man-(1->2)-alpha-D-Man-(1->3)-[alpha-D-Man-(1->3)-[alpha-D-Man-(1->2)-alpha-D-Man-(1->6)]-alpha-D-Man-(1->6)]-beta-D-Man-(1->4)-beta-D-GlcNAc-(1->4)-beta-D-GlcNAc)-L-asparaginyl-[protein] (N-glucan mannose isomer 8A1,2,3B1,3) + 3 H2O = N(4)-(alpha-D-Man-(1->3)-[alpha-D-Man-(1->3)-[alpha-D-Man-(1->6)]-alpha-D-Man-(1->6)]-beta-D-Man-(1->4)-beta-D-GlcNAc-(1->4)-beta-D-GlcNAc)-L-asparaginyl-[protein] (N-glucan mannose isomer 5A1,2) + 3 beta-D-mannose
- Dol-P-Man:Man(7)GlcNAc(2)-PP-Dol alpha-1,6-mannosyltransferase (EC 2.4.1.260), 6 proteins: an alpha-D-Man-(1->2)-alpha-D-Man-(1->2)-alpha-D-Man-(1->3)-[alpha-D-Man-(1->2)-alpha-D-Man-(1->3)-alpha-D-Man-(1->6)]-beta-D-Man-(1->4)-beta-D-GlcNAc-(1->4)-alpha-D-GlcNAc-diphospho-di-trans,poly-cis-dolichol + a di-trans,poly-cis-dolichyl beta-D-mannosyl phosphate = an alpha-D-Man-(1->2)-alpha-D-Man-(1->2)-alpha-D-Man-(1->3)-[alpha-D-Man-(1->2)-alpha-D-Man-(1->3)-[alpha-D-Man-(1->6)]-alpha-D-Man-(1->6)]-beta-D-Man-(1->4)-beta-D-GlcNAc-(1->4)-alpha-D-GlcNAc-diphospho-di-trans,poly-cis-dolichol + a di-trans,poly-cis-dolichyl phosphate + H(+)
- Dolichyl-phosphate beta-glucosyltransferase (EC 2.4.1.117), 6 proteins: a di-trans,poly-cis-dolichyl phosphate + UDP-alpha-D-glucose = a di-trans,poly-cis-dolichyl beta-D-glucosyl phosphate + UDP
- Dolichyl pyrophosphate Man9GlcNAc2 alpha-1,3-glucosyltransferase (EC 2.4.1.267), 6 proteins: an alpha-D-Man-(1->2)-alpha-D-Man-(1->2)-alpha-D-Man-(1->3)-[alpha-D-Man-(1->2)-alpha-D-Man-(1->3)-[alpha-D-Man-(1->2)-alpha-D-Man-(1->6)]-alpha-D-Man-(1->6)]-beta-D-Man-(1->4)-beta-D-GlcNAc-(1->4)-alpha-D-GlcNAc-diphospho-di-trans,poly-cis-dolichol + a di-trans,poly-cis-dolichyl beta-D-glucosyl phosphate = an alpha-D-Glc-(1->3)-alpha-D-Man-(1->2)-alpha-D-Man-(1->2)-alpha-D-Man-(1->3)-[alpha-D-Man-(1->2)-alpha-D-Man-(1->3)-[alpha-D-Man-(1->2)-alpha-D-Man-(1->6)]-alpha-D-Man-(1->6)]-beta-D-Man-(1->4)-beta-D-GlcNAc-(1->4)-alpha-D-GlcNAc-diphospho-di-trans,poly-cis-dolichol + a di-trans,poly-cis-dolichyl phosphate + H(+)
- UDP-GalNAc:beta-1,3-N-acetylgalactosaminyltransferase 1 (EC 2.4.1.79), 6 proteins: a globoside Gb3Cer (d18:1(4E)) + UDP-N-acetyl-alpha-D-galactosamine = a globoside Gb4Cer (d18:1(4E)) + UDP + H(+)
- Beta-1,3-galactosyltransferase 1 (EC 2.4.1.86), 6 proteins: an N-acetyl-beta-D-glucosaminyl derivative + UDP-alpha-D-galactose = a beta-D-galactosyl-(1->3)-N-acetyl-beta-D-glucosaminyl derivative + UDP + H(+); a beta-D-GlcNAc-(1->3)-beta-D-Gal-(1->4)-beta-D-Glc-(1<->1)-Cer(d18:1(4E)) + UDP-alpha-D-galactose = a beta-D-Gal-(1->3)-beta-D-GlcNAc-(1->3)-beta-D-Gal-(1->4)-beta-D-Glc-(1<->1')-Cer(d18:1(4E)) + UDP + H(+)
- Beta-1,4-galactosyltransferase 3 (EC 2.4.1.-, 2.4.1.38, 2.4.1.90, 2.4.1.275), 6 proteins: an N-acetyl-beta-D-glucosaminyl derivative + UDP-alpha-D-galactose = a beta-D-galactosyl-(1->4)-N-acetyl-beta-D-glucosaminyl derivative + UDP + H(+); N-acetyl-D-glucosamine + UDP-alpha-D-galactose = beta-D-galactosyl-(1->4)-N-acetyl-D-glucosamine + UDP + H(+); a beta-D-GlcNAc-(1->3)-beta-D-Gal-(1->4)-beta-D-Glc-(1<->1)-Cer(d18:1(4E)) + UDP-alpha-D-galactose = a neolactoside nLc4Cer(d18:1(4E)) + UDP + H(+); a beta-D-glucosylceramide + UDP-alpha-D-galactose = a beta-D-galactosyl-(1->4)-beta-D-glucosyl-(1<->1)-ceramide + UDP + H(+); a neolactoside IV(3)-beta-GlcNAc-nLc4Cer + UDP-alpha-D-galactose = a neolactoside nLc6Cer + UDP + H(+)
- D-ribitol-5-phosphate cytidylyltransferase (EC 2.7.7.40), 6 proteins: D-ribitol 5-phosphate + CTP + H(+) = CDP-L-ribitol + diphosphate; D-ribose 5-phosphate + CTP + H(+) = CDP-D-ribose + diphosphate; D-ribulose 5-phosphate + CTP + H(+) = CDP-D-ribulose + diphosphate
- Dolichol phosphate-mannose biosynthesis regulatory protein, 6 proteins
- Exostosin-1 (EC 2.4.1.225), 6 proteins: 3-O-{alpha-D-GlcNAc-[(1->4)-beta-D-GlcA-(1->4)-alpha-D-GlcNAc](n)-(1->4)-beta-D-GlcA-(1->3)-beta-D-Gal-(1->3)-beta-D-Gal-(1->4)-beta-D-Xyl}-L-seryl-[protein] + UDP-alpha-D-glucuronate = 3-O-{[(1->4)-beta-D-GlcA-(1->4)-alpha-D-GlcNAc](n+1)-(1->4)-beta-D-GlcA-(1->3)-beta-D-Gal-(1->3)-beta-D-Gal-(1->4)-beta-D-Xyl}-L-seryl-[protein] + UDP + H(+)
- Polypeptide N-acetylgalactosaminyltransferase 1 (EC 2.4.1.41), 6 proteins: L-seryl-[protein] + UDP-N-acetyl-alpha-D-galactosamine = a 3-O-[N-acetyl-alpha-D-galactosaminyl]-L-seryl-[protein] + UDP + H(+); L-threonyl-[protein] + UDP-N-acetyl-alpha-D-galactosamine = a 3-O-[N-acetyl-alpha-D-galactosaminyl]-L-threonyl-[protein] + UDP + H(+)
- Alpha-mannosidase 2 (EC 3.2.1.114), 6 proteins: N(4)-{beta-D-GlcNAc-(1->2)-alpha-D-Man-(1->3)-[alpha-D-Man-(1->3)-[alpha-D-Man-(1->6)]-alpha-D-Man-(1->6)]-beta-D-Man-(1->4)-beta-D-GlcNAc-(1->4)-beta-D-GlcNAc}-L-asparaginyl-[protein] + 2 H2O = 2 alpha-D-mannopyranose + an N(4)-{beta-D-GlcNAc-(1->2)-alpha-D-Man-(1->3)-[alpha-D-Man-(1->6)]-beta-D-Man-(1->4)-beta-D-GlcNAc-(1->4)-beta-D-GlcNAc}-L-asparaginyl-[protein]
- Oligosaccharyltransferase complex subunit OSTC, 6 proteins
- Alpha-N-acetylneuraminide alpha-2,8-sialyltransferase (EC 2.4.3.8), 6 proteins: an N-acetyl-alpha-neuraminyl-(2->3)-beta-D-galactosyl derivative + CMP-N-acetyl-beta-neuraminate = an N-acetyl-alpha-neuraminyl-(2->8)-N-acetyl-alpha-neuraminyl-(2->3)-beta-D-galactosyl derivative + CMP + H(+); a ganglioside GM3 (d18:1(4E)) + CMP-N-acetyl-beta-neuraminate = a ganglioside GD3 (d18:1(4E)) + CMP + H(+); a ganglioside GD3 (d18:1(4E)) + CMP-N-acetyl-beta-neuraminate = a ganglioside GT3 (d18:1(4E)) + CMP + H(+); a ganglioside GD1a (d18:1(4E)) + CMP-N-acetyl-beta-neuraminate = a ganglioside GT1a (d18:1(4E)) + CMP + H(+); a ganglioside GT1b (d18:1(4E)) + CMP-N-acetyl-beta-neuraminate = a ganglioside GQ1b (d18:1(4E)) + CMP + H(+); a ganglioside GM1b (d18:1(4E)) + CMP-N-acetyl-beta-neuraminate = a ganglioside GD1c (d18:1(4E)) + CMP + H(+); a ganglioside GD3 + CMP-N-acetyl-beta-neuraminate = a ganglioside GT3 + CMP + H(+); [alpha-N-acetylneuraminyl-(2->8)](n)-alpha-N-acetylneuraminyl-(2->8)-alpha-N-acetylneuraminyl-(2->3)-beta-D-galactosyl-(1->4)-beta-D-glucosyl-(1<->1)-ceramide + CMP-N-acetyl-beta-neuraminate = [alpha-N-acetylneuraminyl-(2->8)](n+1)-alpha-N-acetylneuraminyl-(2->8)-alpha-N-acetylneuraminyl-(2->3)-beta-D-galactosyl-(1->4)-beta-D-glucosyl-(1<->1)-ceramide + CMP + H(+)
- Ectonucleoside triphosphate diphosphohydrolase 5 (EC 3.6.1.6), 6 proteins: a ribonucleoside 5'-diphosphate + H2O = a ribonucleoside 5'-phosphate + phosphate + H(+); GDP + H2O = GMP + phosphate + H(+); UDP + H2O = UMP + phosphate + H(+); IDP + H2O = IMP + phosphate + H(+); CDP + H2O = CMP + phosphate + H(+); ADP + H2O = AMP + phosphate + H(+)
- UDP-GalNAc:beta-1,3-N-acetylgalactosaminyltransferase 2 (EC 2.4.1.313), 5 proteins: 3-O-(N-acetyl-beta-D-glucosaminyl-(1->4)-alpha-D-mannosyl)-L-threonyl-[protein] + UDP-N-acetyl-alpha-D-galactosamine = 3-O-[beta-D-GalNAc-(1->3)-beta-D-GlcNAc-(1->4)-alpha-D-Man]-L-Thr-[protein] + UDP + H(+)
- Beta-1,3-galactosyltransferase 5 (EC 2.4.1.-), 5 proteins: a globoside Gb4Cer (d18:1(4E)) + UDP-alpha-D-galactose = a globoside GalGb4Cer (d18:1(4E)) + UDP + H(+)
- Galactosylgalactosylxylosylprotein 3-beta-glucuronosyltransferase 1 (EC 2.4.1.135), 5 proteins: 3-O-(beta-D-galactosyl-(1->3)-beta-D-galactosyl-(1->4)-beta-D-xylosyl)-L-seryl-[protein] + UDP-alpha-D-glucuronate = 3-O-(beta-D-GlcA-(1->3)-beta-D-Gal-(1->3)-beta-D-Gal-(1->4)-beta-D-Xyl)-L-seryl-[protein] + UDP + H(+)
- Lactosylceramide 1,3-N-acetyl-beta-D-glucosaminyltransferase (EC 2.4.1.206), 5 proteins: a beta-D-Gal-(1->4)-beta-D-Glc-(1<->1)-Cer(d18:1(4E)) + UDP-N-acetyl-alpha-D-glucosamine = a beta-D-GlcNAc-(1->3)-beta-D-Gal-(1->4)-beta-D-Glc-(1<->1)-Cer(d18:1(4E)) + UDP + H(+); a neolactoside nLc4Cer(d18:1(4E)) + UDP-N-acetyl-alpha-D-glucosamine = a neolactoside IV(3)-beta-GlcNAc-nLc4Cer(d18:1(4E)) + UDP + H(+)
- Beta-1,4-glucuronyltransferase 1 (EC 2.4.1.-), 5 proteins: 3-O-[beta-D-Xyl-(1->4)-Rib-ol-P-Rib-ol-P-3-beta-D-GalNAc-(1->3)-beta-D-GlcNAc-(1->4)-(O-6-P-alpha-D-Man)]-Thr-[protein] + UDP-alpha-D-glucuronate = 3-O-[beta-D-GlcA-(1->3)-beta-D-Xyl-(1->4)-Rib-ol-P-Rib-ol-P-3-beta-D-GalNAc-(1->3)-beta-D-GlcNAc-(1->4)-(O-6-P-alpha-D-Man)]-Thr-[protein] + UDP + H(+)
- Dolichol-phosphate mannosyltransferase subunit 3, 5 proteins
- 4-galactosyl-N-acetylglucosaminide 3-alpha-L-fucosyltransferase FUT5 (EC 2.4.1.152, 2.4.1.65), 5 proteins: a beta-D-galactosyl-(1->3)-N-acetyl-beta-D-glucosaminyl derivative + GDP-beta-L-fucose = a beta-D-galactosyl-(1->3)-[alpha-L-fucosyl-(1->4)]-N-acetyl-beta-D-glucosaminyl derivative + GDP + H(+); an N-acetyl-alpha-neuraminyl-(2->3)-beta-D-galactosyl-(1->4)-N-acetyl-beta-D-glucosaminyl derivative + GDP-beta-L-fucose = an alpha-Neu5Ac-(2->3)-beta-D-Gal-(1->4)-[alpha-L-Fuc-(1->3)]-beta-D-GlcNAc derivative + GDP + H(+); an alpha-Neu5Ac-(2->3)-beta-D-Gal-(1->4)-beta-D-GlcNAc-(1->3)-beta-D-Gal-(1->4)-[alpha-L-Fuc-(1->3)]-beta-D-GlcNAc derivative + GDP-beta-L-fucose = an alpha-Neu5Ac-(2->3)-beta-D-Gal-(1->4)-[alpha-L-Fuc-(1->3)]-beta-D-GlcNAc-(1->3)-beta-D-Gal-(1->4)-[alpha-L-Fuc-(1->3)]-beta-D-GlcNAc derivative + GDP + H(+); a beta-D-galactosyl-(1->4)-N-acetyl-beta-D-glucosaminyl derivative + GDP-beta-L-fucose = a beta-D-galactosyl-(1->4)-[alpha-L-fucosyl-(1->3)]-N-acetyl-beta-D-glucosaminyl derivative + GDP + H(+); a neolactoside nLc4Cer + GDP-beta-L-fucose = a neolactoside III(3)-alpha-Fuc-nLc4Cer + GDP + H(+); a neolactoside nLc6Cer + GDP-beta-L-fucose = beta-D-galactosyl-(1->4)-N-acetyl-beta-D-glucosaminyl-(1->3)-beta-D-galactosyl-(1->4)-[alpha-L-fucosyl-(1->3)]-N-acetyl-beta-D-glucosaminyl-(1->3)-beta-D-galactosyl-(1->4)-beta-D-glucosyl-(1<->1')-ceramide + GDP + H(+); a neolactoside nLc6Cer(d18:1(4E)) + GDP-beta-L-fucose = a neolactoside III(3)-alpha-Fuc-nLc6Cer(d18:1(4E)) + GDP + H(+); a neolactoside nLc4Cer(d18:1(4E)) + GDP-beta-L-fucose = a neolactoside III(3)-alpha-Fuc-nLc4Cer(d18:1(4E)) + GDP + H(+); a neolactoside VI(3)-alpha-NeuNAc-nLc6Cer + GDP-beta-L-fucose = a neolactoside VI(3)-alpha-NeuAc,III(3)-alphaFuc-nLc6Cer + GDP + H(+); beta-D-galactosyl-(1->4)-N-acetyl-D-glucosamine + GDP-beta-L-fucose = beta-D-galactosyl-(1->4)-[alpha-L-fucosyl-(1->3)]-N-acetyl-D-glucosamine + GDP + H(+); N-acetyl-alpha-neuraminosyl-(2->3)-beta-D-galactosyl-(1->4)-N-acetyl-beta-D-glucosamine + GDP-beta-L-fucose = N-acetyl-alpha-neuraminosyl-(2->3)-beta-D-galactosyl-(1->4)-[alpha-L-fucosyl-(1->3)]-N-acetyl-beta-D-glucosamine + GDP + H(+); alpha-L-Fuc-(1->2)-beta-D-Gal-(1->4)-D-GlcNAc + GDP-beta-L-fucose = alpha-L-Fuc-(1->2)-beta-D-Gal-(1->4)-[alpha-L-Fuc-(1->3)]-D-GlcNAc + GDP + H(+); an alpha-Neu5Ac-(2->3)-beta-D-Gal-(1->3)-D-GlcNAc derivative + GDP-beta-L-fucose = an alpha-Neu5Ac-(2->3)-beta-D-Gal-(1->3)-[alpha-L-Fuc-(1->4)]-beta-D-GlcNAc derivative + GDP + H(+)
- Polypeptide N-acetylgalactosaminyltransferase 3 (EC 2.4.1.41), 5 proteins: L-seryl-[protein] + UDP-N-acetyl-alpha-D-galactosamine = a 3-O-[N-acetyl-alpha-D-galactosaminyl]-L-seryl-[protein] + UDP + H(+); L-threonyl-[protein] + UDP-N-acetyl-alpha-D-galactosamine = a 3-O-[N-acetyl-alpha-D-galactosaminyl]-L-threonyl-[protein] + UDP + H(+)
- Polypeptide N-acetylgalactosaminyltransferase 5 (EC 2.4.1.41), 5 proteins: L-seryl-[protein] + UDP-N-acetyl-alpha-D-galactosamine = a 3-O-[N-acetyl-alpha-D-galactosaminyl]-L-seryl-[protein] + UDP + H(+); L-threonyl-[protein] + UDP-N-acetyl-alpha-D-galactosamine = a 3-O-[N-acetyl-alpha-D-galactosaminyl]-L-threonyl-[protein] + UDP + H(+)
- N-acetylgalactosaminyltransferase 7 (EC 2.4.1.41), 5 proteins: L-seryl-[protein] + UDP-N-acetyl-alpha-D-galactosamine = a 3-O-[N-acetyl-alpha-D-galactosaminyl]-L-seryl-[protein] + UDP + H(+); L-threonyl-[protein] + UDP-N-acetyl-alpha-D-galactosamine = a 3-O-[N-acetyl-alpha-D-galactosaminyl]-L-threonyl-[protein] + UDP + H(+)
- Dolichyl-diphosphooligosaccharide--protein glycosyltransferase subunit KCP2, 5 proteins
- Alpha-1,6-mannosyl-glycoprotein 2-beta-N-acetylglucosaminyltransferase (EC 2.4.1.143), 5 proteins: an N(4)-{beta-D-GlcNAc-(1->2)-alpha-D-Man-(1->3)-[alpha-D-Man-(1->6)]-beta-D-Man-(1->4)-beta-D-GlcNAc-(1->4)-beta-D-GlcNAc}-L-asparaginyl-[protein] + UDP-N-acetyl-alpha-D-glucosamine = N(4)-{beta-D-GlcNAc-(1->2)-alpha-D-Man-(1->3)-[beta-D-GlcNAc-(1->2)-alpha-D-Man-(1->6)]-beta-D-Man-(1->4)-beta-D-GlcNAc-(1->4)-beta-D-GlcNAc}-L-asparaginyl-[protein] + UDP + H(+)
- Alpha-1,3-mannosyl-glycoprotein 4-beta-N-acetylglucosaminyltransferase C (EC 2.4.1.145), 5 proteins: N(4)-{beta-D-GlcNAc-(1->2)-alpha-D-Man-(1->3)-[beta-D-GlcNAc-(1->2)-alpha-D-Man-(1->6)]-beta-D-Man-(1->4)-beta-D-GlcNAc-(1->4)-beta-D-GlcNAc}-L-asparaginyl-[protein] + UDP-N-acetyl-alpha-D-glucosamine = N(4)-{beta-D-GlcNAc-(1->2)-[beta-D-GlcNAc-(1->4)]-alpha-D-Man-(1->3)-[beta-D-GlcNAc-(1->2)-alpha-D-Man-(1->6)]-beta-D-Man-(1->4)-beta-D-GlcNAc-(1->4)-beta-D-GlcNAc}-L-asparaginyl-[protein] + UDP + H(+)
- UDP-N-acetylglucosamine--peptide N-acetylglucosaminyltransferase 110 kDa subunit (EC 2.4.1.255), 5 proteins: L-seryl-[protein] + UDP-N-acetyl-alpha-D-glucosamine = 3-O-(N-acetyl-beta-D-glucosaminyl)-L-seryl-[protein] + UDP + H(+); L-threonyl-[protein] + UDP-N-acetyl-alpha-D-glucosamine = 3-O-(N-acetyl-beta-D-glucosaminyl)-L-threonyl-[protein] + UDP + H(+)
- Dolichyl-diphosphooligosaccharide--protein glycosyltransferase subunit 4, 5 proteins
- GDP-fucose protein O-fucosyltransferase 3 (EC 2.4.1.221, 2.4.1.-), 5 proteins: L-threonyl-[protein] + GDP-beta-L-fucose = 3-O-(alpha-L-fucosyl)-L-threonyl-[protein] + GDP + H(+); L-seryl-[protein] + GDP-beta-L-fucose = 3-O-(alpha-L-fucosyl)-L-seryl-[protein] + GDP + H(+)
- Protein O-linked-mannose beta-1,2-N-acetylglucosaminyltransferase 1 (EC 2.4.1.-), 5 proteins: 3-O-(alpha-D-mannosyl)-L-threonyl-[protein] + UDP-N-acetyl-alpha-D-glucosamine = 3-O-(N-acetyl-beta-D-glucosaminyl-(1->2)-alpha-D-mannosyl)-L-threonyl-[protein] + UDP + H(+)
- Protein O-mannosyl-transferase 2 (EC 2.4.1.109), 5 proteins: a di-trans,poly-cis-dolichyl beta-D-mannosyl phosphate + L-seryl-[protein] = 3-O-(alpha-D-mannosyl)-L-seryl-[protein] + a di-trans,poly-cis-dolichyl phosphate + H(+); a di-trans,poly-cis-dolichyl beta-D-mannosyl phosphate + L-threonyl-[protein] = 3-O-(alpha-D-mannosyl)-L-threonyl-[protein] + a di-trans,poly-cis-dolichyl phosphate + H(+)
- Dolichyl-diphosphooligosaccharide--protein glycosyltransferase subunit STT3B (EC 2.4.99.18), 5 proteins: a di-trans,poly-cis-dolichyl diphosphooligosaccharide + L-asparaginyl-[protein] = N(4)-(oligosaccharide-(1->4)-N-acetyl-beta-D-glucosaminyl-(1->4)-N-acetyl-beta-D-glucosaminyl)-L-asparaginyl-[protein] + a di-trans,poly-cis-dolichyl diphosphate + H(+)
- Probable dolichyl pyrophosphate Man9GlcNAc2 alpha-1,3-glucosyltransferase (EC 2.4.1.267), 5 proteins: an alpha-D-Man-(1->2)-alpha-D-Man-(1->2)-alpha-D-Man-(1->3)-[alpha-D-Man-(1->2)-alpha-D-Man-(1->3)-[alpha-D-Man-(1->2)-alpha-D-Man-(1->6)]-alpha-D-Man-(1->6)]-beta-D-Man-(1->4)-beta-D-GlcNAc-(1->4)-alpha-D-GlcNAc-diphospho-di-trans,poly-cis-dolichol + a di-trans,poly-cis-dolichyl beta-D-glucosyl phosphate = an alpha-D-Glc-(1->3)-alpha-D-Man-(1->2)-alpha-D-Man-(1->2)-alpha-D-Man-(1->3)-[alpha-D-Man-(1->2)-alpha-D-Man-(1->3)-[alpha-D-Man-(1->2)-alpha-D-Man-(1->6)]-alpha-D-Man-(1->6)]-beta-D-Man-(1->4)-beta-D-GlcNAc-(1->4)-alpha-D-GlcNAc-diphospho-di-trans,poly-cis-dolichol + a di-trans,poly-cis-dolichyl phosphate + H(+)
- GDP-fucose protein O-fucosyltransferase 4 (EC 2.4.1.221), 5 proteins: L-threonyl-[protein] + GDP-beta-L-fucose = 3-O-(alpha-L-fucosyl)-L-threonyl-[protein] + GDP + H(+); L-seryl-[protein] + GDP-beta-L-fucose = 3-O-(alpha-L-fucosyl)-L-seryl-[protein] + GDP + H(+)
- Probable UDP-N-acetylglucosamine--peptide N-acetylglucosaminyltransferase SPINDLY (EC 2.4.1.255), 5 proteins: L-seryl-[protein] + UDP-N-acetyl-alpha-D-glucosamine = 3-O-(N-acetyl-beta-D-glucosaminyl)-L-seryl-[protein] + UDP + H(+); L-threonyl-[protein] + UDP-N-acetyl-alpha-D-glucosamine = 3-O-(N-acetyl-beta-D-glucosaminyl)-L-threonyl-[protein] + UDP + H(+)
- Glucosyltransferase 3 (EC 2.4.1.-), 5 proteins
- UDP-N-acetylglucosamine--peptide N-acetylglucosaminyltransferase GtfA subunit (EC 2.4.1.-), 5 proteins: L-seryl-[protein] + UDP-N-acetyl-alpha-D-glucosamine = 3-O-[N-acetyl-alpha-D-glucosaminyl]-L-seryl-[protein] + UDP + H(+)
- UDP-N-acetylglucosamine--peptide N-acetylglucosaminyltransferase stabilizing protein GtfB, 5 proteins
- Polyprenol-phosphate-mannose--protein mannosyltransferase (EC 2.4.1.-), 5 proteins
- Alpha-1,3-mannosyl-glycoprotein 2-beta-N-acetylglucosaminyltransferase (EC 2.4.1.101), 5 proteins: N(4)-(alpha-D-Man-(1->3)-[alpha-D-Man-(1->3)-[alpha-D-Man-(1->6)]-alpha-D-Man-(1->6)]-beta-D-Man-(1->4)-beta-D-GlcNAc-(1->4)-beta-D-GlcNAc)-L-asparaginyl-[protein] (N-glucan mannose isomer 5A1,2) + UDP-N-acetyl-alpha-D-glucosamine = N(4)-{beta-D-GlcNAc-(1->2)-alpha-D-Man-(1->3)-[alpha-D-Man-(1->3)-[alpha-D-Man-(1->6)]-alpha-D-Man-(1->6)]-beta-D-Man-(1->4)-beta-D-GlcNAc-(1->4)-beta-D-GlcNAc}-L-asparaginyl-[protein] + UDP + H(+); an N(4)-{alpha-D-Man-(1->3)-[alpha-D-Man-(1->6)]-beta-D-Man-(1->4)-beta-D-GlcNAc-(1->4)-beta-D-GlcNAc}-L-asparaginyl-[protein] + UDP-N-acetyl-alpha-D-glucosamine = an N(4)-{beta-D-GlcNAc-(1->2)-alpha-D-Man-(1->3)-[alpha-D-Man-(1->6)]-beta-D-Man-(1->4)-beta-D-GlcNAc-(1->4)-beta-D-GlcNAc}-L-asparaginyl-[protein] + UDP + H(+)
- Alpha-1,2-mannosyltransferase ALG9 (EC 2.4.1.259, 2.4.1.261), 4 proteins: an alpha-D-Man-(1->2)-alpha-D-Man-(1->2)-alpha-D-Man-(1->3)-[alpha-D-Man-(1->3)-alpha-D-Man-(1->6)]-beta-D-Man-(1->4)-beta-D-GlcNAc-(1->4)-alpha-D-GlcNAc-diphospho-di-trans,poly-cis-dolichol + a di-trans,poly-cis-dolichyl beta-D-mannosyl phosphate = an alpha-D-Man-(1->2)-alpha-D-Man-(1->2)-alpha-D-Man-(1->3)-[alpha-D-Man-(1->2)-alpha-D-Man-(1->3)-alpha-D-Man-(1->6)]-beta-D-Man-(1->4)-beta-D-GlcNAc-(1->4)-alpha-D-GlcNAc-diphospho-di-trans,poly-cis-dolichol + a di-trans,poly-cis-dolichyl phosphate + H(+); an alpha-D-Man-(1->2)-alpha-D-Man-(1->2)-alpha-D-Man-(1->3)-[alpha-D-Man-(1->2)-alpha-D-Man-(1->3)-[alpha-D-Man-(1->6)]-alpha-D-Man-(1->6)]-beta-D-Man-(1->4)-beta-D-GlcNAc-(1->4)-alpha-D-GlcNAc-diphospho-di-trans,poly-cis-dolichol + a di-trans,poly-cis-dolichyl beta-D-mannosyl phosphate = an alpha-D-Man-(1->2)-alpha-D-Man-(1->2)-alpha-D-Man-(1->3)-[alpha-D-Man-(1->2)-alpha-D-Man-(1->3)-[alpha-D-Man-(1->2)-alpha-D-Man-(1->6)]-alpha-D-Man-(1->6)]-beta-D-Man-(1->4)-beta-D-GlcNAc-(1->4)-alpha-D-GlcNAc-diphospho-di-trans,poly-cis-dolichol + a di-trans,poly-cis-dolichyl phosphate + H(+)
- Beta-1,3-galactosyltransferase 4 (EC 2.4.1.62), 4 proteins: a ganglioside GM2 (d18:1(4E)) + UDP-alpha-D-galactose = a ganglioside GM1 (d18:1(4E)) + UDP + H(+); a ganglioside GM2 + UDP-alpha-D-galactose = a ganglioside GM1 + UDP + H(+); a ganglioside GD2 (d18:1(4E)) + UDP-alpha-D-galactose = a ganglioside GD1b (d18:1(4E)) + UDP + H(+); a ganglioside GA2 (d18:1(4E)) + UDP-alpha-D-galactose = a ganglioside GA1 (d18:1(4E)) + UDP + H(+)
- Galactosylgalactosylxylosylprotein 3-beta-glucuronosyltransferase 2 (EC 2.4.1.135), 4 proteins: 3-O-(beta-D-galactosyl-(1->3)-beta-D-galactosyl-(1->4)-beta-D-xylosyl)-L-seryl-[protein] + UDP-alpha-D-glucuronate = 3-O-(beta-D-GlcA-(1->3)-beta-D-Gal-(1->3)-beta-D-Gal-(1->4)-beta-D-Xyl)-L-seryl-[protein] + UDP + H(+)
